Pathway figure: Antiviral signaling pathways induced during viral infection
Paper: Use of IFN-Based Biotherapeutics to Harness the Host Against Foot-And-Mouth Disease. Gisselle N. Medina, et al. Front Vet Sci. 2020;7:465. PMC7431487, F1
Text mining of the figure suggests these Homo sapiens genes: ISG15, TLR3, TLR7, TLR8, MYD88, MAVS, TRAF6, TRAF3, TANK, IRF1, TBK1, IRF3, IRF5, IRF7
Text mining of the figure suggests these Mus musculus genes: Isg15, Tlr3, Tlr7, Tlr8, Myd88, Mavs, Traf6, Traf3, Tank, oe, Irf1, Tbk1, ap, Apk, Irf3, Irf5, Irf7

Caption: Antiviral signaling pathways induced during viral infection. Cellular detection of microbial molecules known as pathogen-associated molecular patterns (PAMPs, i.e., viral RNA) is mediated by pattern recognition receptors (PRRs) including cytosolic RNA sensors (i.e., RIG-I, MDA-5, or LGP2) and/or membrane-bound TLRs. PAMP/PRR interaction activates signal transduction cascades (black arrows) that result in the production of IFN and inflammatory cytokines. RIG-I and MDA5 contain two caspase recruitment domains (CARD) and an RNA helicase domain. In the case of RIG-I, ubiquitination (green circles) is required for its effective activation. Activated signals from either RIG-I or MDA5 are transmitted downstream via the mitochondrial adaptor MAVS resulting in the formation of MAVS filaments. At this stage, different PTMs such as ubiquitination or ISGylation (black circles) can regulate their functions. Endosomal RNAs are detected by TLR3 or TLR7/8 which signal through adaptor proteins TRIF and MyD88, respectively. MyD88 uses other adaptors, IRAK1/4, to allow for interaction with TRAF proteins. In addition to their role as adaptor proteins, TRAFs also serve as E3 ubiquitin (Ub) ligases to regulate signaling. TRAF-mediated induction of poly-Ub is sensed by NEMO, thus recruiting downstream effector kinases such as TBK1 or IKK. These proteins form different signaling complexes (i.e., NEMO/TBK1 and NEMO/IKK), leading to phosphorylation (blue arrows) of transcription factors IRF3/7 (to a lesser extent IRF1 and IRF5 are also phosphorylated). IRF phosphorylation triggers dimerization and translocation (orange arrows) to the nucleus where they bind mainly to IFN promoters/enhancers. Alongside with this pathway, TRAF6-E3 ligases can activate MAPK3 and other kinases including ERK1/2 and JNK which phosphorylate the components of the AP1 heterodimer, allowing for translocation to the nucleus and binding to the IFNβ promoter/enhancer to activate transcription. Activated IKK also phosphorylates IκB, releasing NF-κB, which then translocates to the nucleus and binds at the IFNβ promoter. AP-1, activating protein 1; CARD, caspase activation and recruitment domain; DUB, deubiquitinase; ER, endoplasmic reticulum; IκB, inhibitor of KB kinases; IKK, IκB kinase; IL, interleukin; IRAK, interleukin-1 receptor-associated kinase; IRF, IFN regulatory factor; LGP2, laboratory of genetics protein 2; MAPK, mitogen-activated protein kinase; MAVS, mitochondrial antiviral signaling protein; MDA5, melanoma differentiation-associated gene; MyD88, myeloid differentiation primary response protein 88d; NEMO, NF-κB essential modulator; NF-κB, nuclear factor-κB; PKR, protein kinase R; PTM, posttranslational modification; RIG-I, retinoic acid-inducible gene I; TANK, TRAF family member-associated NF-κB activator 1; TBK, TANK binding kinase; TLR, Toll-like receptor; TRAF, TNF receptor associated factor; TRIF, TIR-domain-containing adapter-inducing interferon-β.
